8,11,14-Icosatrienoyl-CoA (cpd02263) in ModelSEED biochemistry

formula C41H64N7O17P3S, charge -4, mass 1052.0; SMILES CCCCC/C=C\C/C=C\C/C=C\CCCCCCC(=O)SCCNC(=O)CCNC(=O)[C@H](O)C(C)(C)COP(=O)([O-])OP(=O)([O-])OC[C@H]1O[C@@H](n2cnc3c(N)ncnc32)[C@H](O)[C@@H]1OP(=O)([O-])[O-]; InChIKey FJWJALRUNNZIBB-DDQUOPDJSA-J

Synonyms: (8Z,11Z,14Z)-Icosatrienoyl-CoA; (8Z,11Z,14Z)-eicosa-8,11,14-trienoyl-CoA; (8Z,11Z,14Z)-eicosatrienoyl-CoA; (8Z,11Z,14Z)-eicosatrienoyl-CoA(4-); (8Z,11Z,14Z)-eicosatrienoyl-coenzyme A(4-); (8Z,11Z,14Z)-icosa-8,11,14-trienoyl-CoA; (8Z,11Z,14Z)-icosatrienoyl-CoA; (8Z,11Z,14Z)-icosatrienoyl-coenzyme A(4-)

KEGG C03595; MetaCyc CPD-14407; ChEBI 74264; BiGG dlnlcgcoa

Formed in:
- O2 + 2 H+ + (11Z,14Z)-Icosadienoyl-CoA + 2 FERROCYTOCHROME-B5 <=> 2 H2O + 8,11,14-Icosatrienoyl-CoA + 2 FERRICYTOCHROME-B5 (rxn40493, EC 1.14.19.-)
- NADH + H+ + dihomo gamma-linolenoyl-2-enoyl-CoA => NAD + 8,11,14-Icosatrienoyl-CoA (rxn46632)
- NADPH + H+ + dihomo gamma-linolenoyl-2-enoyl-CoA => NADP + 8,11,14-Icosatrienoyl-CoA (rxn50964)
- O2 + 2 H+ + (11Z,14Z)-Icosadienoyl-CoA + 2 Fe(II)-[cytochrome b5] <=> 2 H2O + 8,11,14-Icosatrienoyl-CoA + 2 Fe(III)-[cytochrome b5] (rxn51012)
Consumed in:
- H2O + 8,11,14-Icosatrienoyl-CoA => CoA + H+ + 8,11,14-Icosatrienoate (rxn11717, EC 3.1.2.2)
- O2 + 2 H+ + 8,11,14-Icosatrienoyl-CoA + 2 FERROCYTOCHROME-B5 <=> 2 H2O + Arachidonyl-CoA + 2 FERRICYTOCHROME-B5 (rxn47041, EC 1.14.19.44)
- H+ + 8,11,14-Icosatrienoyl-CoA + RH <=> CoA + CPD-17283 (rxn47705)
- O2 + 2 H+ + 8,11,14-Icosatrienoyl-CoA + Donor-H2 <=> 2 H2O + Arachidonyl-CoA + Sulfur-Acceptors (rxn50561)
- O2 + 2 H+ + 8,11,14-Icosatrienoyl-CoA + 2 Fe(II)-[cytochrome b5] <=> 2 H2O + (8Z,11Z,14Z,17Z)-Icosatetraenoyl-CoA + 2 Fe(III)-[cytochrome b5] (rxn50562)
- H+ + Malonyl-CoA + 8,11,14-Icosatrienoyl-CoA <=> CoA + CO2 + 3-oxo-(10Z,13Z,16Z)-docosatrienoyl-CoA (rxn50605)
- O2 + 2 H+ + 8,11,14-Icosatrienoyl-CoA + 2 Fe(II)-[cytochrome b5] <=> 2 H2O + Arachidonyl-CoA + 2 Fe(III)-[cytochrome b5] (rxn52281)